Ergot-alkaloid biosynthetic pathway
Discovery and Reconstitution of the Cycloclavine Biosynthetic Pathway—Enzymatic Formation of a Cyclopropyl Group. Dorota Jakubczyk, et al. Angew Chem Int Ed Engl. 2015 Apr 20;54(17):5117-5121. PMC4471609, F1

Ergot-alkaloid biosynthetic pathway. a) Biosynthesis of festuclavine (4), agroclavine (5), and cycloclavine (6) from l-tryptophan and dimethylallyl pyrophosphate (DMAPP). b) LC–MS chromatograms showing that EasA, EasG, and EasH are required to generate cycloclavine (6) from chanoclavine-I aldehyde (3). i–iv) Authentic standards of chanoclavine-I aldehyde (3; i), agroclavine (5; ii), festuclavine (4; iii), and cycloclavine (6, iv). v, vi) Reaction products from the incubation of Aj_EasA, Aj_EasG, and Aj_EasH with chanoclavine-I aldehyde (3) and cofactors: v) by-product, festuclavine (4); vi) predominant enzymatic product, cycloclavine (6).
